# C1c-C1z:*-C1y:C1y+C4a+C7a-C1y+C4a+C7a; C1x-C1y:*-C1z:C1x+N1y-C1x+N1y
KEGG reaction class RC01905 (atom-type changes at the reaction centre, the different atoms and the matched atoms)

## Substrate-product pairs
(19E)-Geissoschizine / Polyneuridine aldehyde

## Reactions
(19E)-Geissoschizine + [Reduced NADPH---hemoprotein reductase] + Oxygen <=> Polyneuridine aldehyde + [Oxidized NADPH---hemoprotein reductase] + 2 H2O (R05829)
